Sulfo-Aldehydes (cpd28203) in ModelSEED biochemistry

formula C6H4O7S, charge -2, mass 222.0; SMILES O=C([O-])/C(O)=C/C=C/C(=O)S(=O)(=O)[O-]; InChIKey XURSKQIDYVYXMT-TZFCGSKZSA-L

Synonyms: (2Z,4E)-2-hydroxy-6-oxo-6-sulfonatohexa-2,4-dienoate; a sulfo-aldehyde intermediate

MetaCyc CPD-17586, Sulfo-Aldehydes

Formed in:
- O2 + 3-Sulfocatechol => H+ + Sulfo-Aldehydes (rxn18918, EC 1.13.11.-)
Consumed in:
- H2O + Sulfo-Aldehydes => H+ + Sulfite + 2-Hydroxymuconate (rxn18919)
- H2O + Sulfo-Aldehydes => H+ + Sulfite + (2Z,4E)-2-hydroxyhexa-2,4-dienedioate (rxn45693)